MNXR160524: Phosphatidyl ethanolamine phospholipaseC(C16:0,C18:2)

Reaction: Diacylglycerol(plasmodium,C16:0,C18:2) (MNXM1092766) + phosphoethanolamine (MNXM187) = Phosphatidyl ethanolamine(plasmodium,C16:0,C18:2) (MNXM1093924) + H2O (WATER)
Not balanced or not checked.

The same reaction in each source database:
- BiGG PEPLC_16_0_18_2 (Phosphatidyl ethanolamine phospholipaseC(C16:0,C18:2)): H+ + Ethanolamine phosphate C2H7NO4P + Diacylglycerol(plasmodium,C16:0,C18:2) = H2O H2O + Phosphatidyl ethanolamine(plasmodium,C16:0,C18:2)
